URI transport in Acinetobacter baumannii ATCC 19606 = CIP 70.34 = JCM 6841
Subsystem of Curated model of A. baumannii ATCC 19606 (BioModels MODEL2406250008), a genome-scale metabolic model of Acinetobacter baumannii ATCC 19606 = CIP 70.34 = JCM 6841. It holds 1 reaction and 1 gene.

reaction | equation | compartment | EC | gene rule | PMID
R884: Uridine:proton symporter | External Uridine [extracellular] + External H+ [extracellular] -> Uridine [cytoplasm] + H+ [cytoplasm] | several | - | PROKKA_00205 | -